Salb-GEM: Nucleotide Metabolism
Organism: Streptomyces albus J1074
3 reactions and 3 genes.
The model file names no subsystems; reactions are grouped by the subsystem or pathway that their identifiers have in BiGG, VMH, KEGG or MetaCyc, so a group may be only a fragment of its pathway.

reaction | equation | compartment | EC | gene rule | PMID
adenylate kinase (Inorganic triphosphate, irreversible) | AMP + Inorganic triphosphate → ADP + Diphosphate | cytoplasm | 2.7.4.3 | XNR_3750 | -
CTP synthase (NH3) | ATP + Ammonium + UTP → ADP + CTP + 2 H+ + Phosphate | cytoplasm | 6.3.4.2 | XNR_5048 | -
5-Methylcytosine aminohydrolase | 5-Methylcytosine + H2O + H+ → Ammonium + Thymine | cytoplasm | 3.5.4.1 | XNR_3694 | -

Genes: XNR_3750, XNR_5048, XNR_3694